enabled by ttn.2 Drer
Organism: Danio rerio
Type: Gene Ontology causal activity model

Activities:
1. activity of ttn.2 [direct assay: PMID 22985877]
   occurs in: centriole [PMID 22985877]

2. activity of ttn.2 [direct assay: PMID 22985877]
   occurs in: nucleus [PMID 22985877]

3. activity of ttn.2 [direct assay: PMID 22985877]
   occurs in: cytoplasm [PMID 22985877]

Gene products: ttn.2